Pathway figure: Systematic Analysis of microRNA Targeting Impacted by Small Insertions and Deletions in Human Genome
Paper: Systematic Analysis of microRNA Targeting Impacted by Small Insertions and Deletions in Human Genome. Anindya Bhattacharya, et al. PLoS One. 2012;7(9):e46176. PMC3457991, F3
Automatic matches of the figure's words to Homo sapiens gene names (unchecked): MIR223, BAD, CASP9, EGF, JAK1, CA1, GLS, SMAD4, BRCA2

Caption: Genes containing only indels (pink), only SNPs (yellow), and both SNPs and indels (green) in target sites are within colored rectangles. The miRNAs that have been shown to target these genes are shown with red text for disrupted sites and blue text for created sites.
